Summary of heterologous production of 5-HTP
5-Hydroxytryptophan (5-HTP): Natural Occurrence, Analysis, Biosynthesis, Biotechnology, Physiology and Toxicology. Massimo E. Maffei. Int J Mol Sci. 2021 Jan;22(1):181. PMC7796270, F9

Summary of heterologous production of 5-HTP. Chromobacterium violaceum, with the first use of PAH for tryptophan hydroxylation to 5-HTP. Escherichia coli, with a) utilization of MH4 instead of BH4 as the native pterin coenzyme for 5-HTP synthesis, b) the biosynthesis of 5-HTP with the use of a novel salicylate 5-hydroxylase that uses glucose as the substrate for the production of the non-natural substrate anthranilate to 5-hydroxyanthranilate (5-HI), c) substitution of the promoter of aroHfbr gene encoding 3-deoxy-7-phosphoheptulonate synthase to feed the biosynthetic pathway of tryptophan production. The use of yeasts with the heterologous expression of either a prokaryotic PAH or eukaryotic tryptophan 3/5-hydroxylase, together with enhanced synthesis of the two cofactors MH4 or BH4; the native Saccharomyces cerevisiae gene, DFR1, which encodes dihydrofolate reductase to catalyze tetrahydrofolate, plays a pivotal role in 5-HTP synthesis by regenerating MH4. Created with BioRender.com.
